# Long-chain-fatty-acid--CoA ligase ACSBG2 (gene ACSBG2, UniProt Q5FVE4, HMDBP11004, locus 19p13.3); also called Acyl-CoA synthetase bubblegum family member 2, Bubblegum-related protein, PRTD-NY3

Organism: Homo sapiens
Type: enzyme
EC: 6.2.1.3, 6.2.1.15
Location: Cytoplasm; Peripheral membrane protein; Membrane
General function: Involved in catalytic activity
Specific function: Mediates activation of long-chain fatty acids for both synthesis of cellular lipids, and degradation via beta-oxidation. Able to activate long-chain fatty acids. Also able to activate very long-chain fatty acids; however, the relevance of such activity is unclear in vivo. Has increased ability to activate oleic and linoleic acid. May play a role in spermatogenesis.
Domains: AMP-binding (PF00501)

## Reactions
reaction R01280 (experimental data)

## Pathways
Adipocytokine signaling pathway (map04920); fatty acid metabolism; PPAR signaling pathway (map03320)

## Associated metabolites
Palmityl-CoA; Heptadecanoyl CoA; Stearoyl-CoA; Eicosanoyl-CoA; Acetyl-CoA; Propionyl-CoA; Butyryl-CoA; Pentanoyl-CoA; Heptanoyl-CoA; Octanoyl-CoA; Nonanoyl-CoA; Decanoyl-CoA (n-C10:0CoA); Undecanoyl-CoA; Lauroyl-CoA; Tetracosanoyl-CoA; Crotonoyl-CoA; Glutaconyl-CoA; trans-2-Hexenoyl-CoA; (2E)-Octenoyl-CoA; (2E)-Decenoyl-CoA; (2E)-Tetradecenoyl-CoA; 3Z-dodecenoyl-CoA; (2E)-Dodecenoyl-CoA; Isobutyryl-CoA; 2-Methylhexanoyl-CoA; Isovaleryl-CoA; Pristanoyl-CoA; 2-Methylbutyryl-CoA; Acrylyl-CoA; (2E)-Hexadecenoyl-CoA; trans-Octadec-2-enoyl-CoA; Hexanoyl-CoA; Adenosine triphosphate; Coenzyme A; Adenosine monophosphate; Pyrophosphate; Palmitic acid

## Gene Ontology
Biological process: spermatogenesis; multicellular organismal development; cell differentiation
Cellular component: membrane; mitochondrion
Function: catalytic activity
Molecular function: ATP binding; long-chain fatty acid-CoA ligase activity; acyl-CoA hydrolase activity
Process: metabolic process

## References
PMID 14702039, PMID 15489334, PMID 11230166, PMID 12975309, PMID 15685348, PMID 16762313, PMID 16371355